Bentonite
Gallus gallus, Comparative Toxicogenomics Database, MeSH D001546

Interactions in context:
- Bentonite promotes the reaction [[HT-2 toxin co-treated with T-2 Toxin] results in increased expression of BCL2 mRNA] (PMID 25296281)
- Bentonite inhibits the reaction [[HT-2 toxin co-treated with T-2 Toxin] results in increased expression of CASP3 mRNA] (PMID 25296281)
- Bentonite inhibits the reaction [[HT-2 toxin co-treated with T-2 Toxin] results in increased expression of CASP7 mRNA] (PMID 25296281)
- Bentonite inhibits the reaction [[HT-2 toxin co-treated with T-2 Toxin] results in increased expression of CASP9 mRNA] (PMID 25296281)
- Bentonite inhibits the reaction [[HT-2 toxin co-treated with T-2 Toxin] results in increased activity of GPT protein] (PMID 25296281)
- Bentonite inhibits the reaction [[HT-2 toxin co-treated with T-2 Toxin] results in increased expression of TP53 mRNA] (PMID 25296281)
